S-adenosyl-L-methionine biosynthesis in Bordetella bronchiseptica (strain ATCC BAA-588 / NCTC 13252 / RB50) (Alcaligenes bronchisepticus)

Class: Amino-acid biosynthesis

Sub-pathway: S-adenosyl-L-methionine from L-methionine
Step 1 of 1: S-adenosylmethionine synthase, gene metK (BB0195), UniProt Q7WQX8, EC 2.5.1.6
  L-methionine + ATP + H2O = S-adenosyl-L-methionine + phosphate + diphosphate [RHEA:21080]
  Cofactors: Mg(2+), K(+)
  Location: Cytoplasm
  Evidence for the pathway: by sequence model
